Opsins
Organism: Homo sapiens
Source: GPCRdb, subfamily

Members (8):
OPN1LW, OPN1MW, OPN1SW, OPN3, OPN4, OPN5, RHO, RRH